Mu-conotoxin KIIIB (UniProt P0C195, HMDBP14457)

Organism: Conus kinoshitai
Specific function: Mu-conotoxin KIIIA-P1: mu-conotoxins block voltage-gated sodium channels (Nav). This toxin potently blocks Nav1.2/SCN2A (IC(50)~5 nM) and Nav1.4/SCN4A (IC(50)=20-90 nM) (PubMed:17724025, PubMed:19221510, PubMed:21781281, PubMed:21709136, PubMed:25658507). It moderately blocks Nav1.1/SCN1A, mNav1.6/SCN8A, and Nav1.7/SCN9A (PubMed:17724025, PubMed:21781281, PubMed:21709136, PubMed:21652775, PubMed:23146020, PubMed:25658507). It also shows a very low activity on Nav1.3/SCN3A (PubMed:17724025, PubMed:21781281). This toxin binds a microsite within the pore different from the tetrodotoxin binding site 1 (tested on Nav1.2) (PubMed:19221510). The block is partial, with a residual current that can be completely blocked by TTX (PubMed:19221510). The toxin probably docks at a more superficial site in the outer vestibule of the channel than does TTX (PubMed:19221510). On rNav1.2/SCN2A, it produces a block that is only partially reversible. The block of Nav1.7 is modified when beta-subunits are coexpressed with the alpha subunit (PubMed:23146020). Hence, blocks of channels containing beta-1 and beta-3 subunits are more potent (compared to channels without beta subunits), whereas blocks of channels containing beta-2 and beta-4 subunits are less potent (compared to channels without beta subunits) (PubMed:23146020).Mu-conotoxin KIIIA-P2: This toxin potently blocks Nav1.2/SCN2A (Kd=230 nM) and Nav1.4/SCN4A (Kd=830 nM). It also moderately blocks Nav1.7/SCN9A (Kd=1.57 uM). In addition, this toxin may also inhibit other sodium channels, as does Mu-conotoxin KIIIA-P1.Mu-conotoxin KIIIB-P1: This toxin potently blocks Nav1.2/SCN2A (Kd=470 nM). In addition, this toxin may also inhibit other sodium channels, as does Mu-conotoxin KIIIA-P1.Mu-conotoxin KIIIB-P2: This toxin potently blocks Nav1.2/SCN2A (Kd=26 nM). In addition, this toxin may also inhibit other sodium channels, as does Mu-conotoxin KIIIA-P1.

Gene Ontology
Cellular component: extracellular region
Molecular function: toxin activity

References
PMID 15882064, PMID 17724025, PMID 18950653, PMID 21781281, PMID 21709136, PMID 21652775, PMID 23146020, PMID 25658507, PMID 23167564, PMID 30765605